PLD3 (Homo sapiens): relations recorded in HumanCyc
These relations were computed from reaction records, so a cited paper may support only one of the underlying steps.

PLD3 catalyses a step that follows the step catalysed by CEPT1 [PMID 8530346, 9140189, 9761774, 10191259, 10893425, 12216837 and 1 more]; CHPT1; LPCAT1 [PMID 8530346, 9140189, 9761774, 16243729, 16704971, 16864775 and 4 more]; LPCAT2 [PMID 8530346, 9140189, 9761774, 16243729, 16704971, 16864775 and 4 more]; LPCAT3 [PMID 8530346, 9140189, 9761774, 16243729, 16704971, 16864775 and 4 more]; LPCAT4 [PMID 8530346, 9140189, 9761774, 16243729, 16704971, 16864775 and 4 more].
PLD3 catalyses a step that precedes the step catalysed by CDS1 [PMID 9115637]; CDS2 [PMID 9889000]; CHAT [PMID 1339386, 8530346, 9140189, 9761774, 9973503, 10224668 and 2 more]; CHDH [PMID 23906661]; CHKA [PMID 8530346, 9140189, 9761774, 9973503, 10224668, 15294978 and 3 more]; CHKB [PMID 8530346, 9140189, 9761774, 9973503, 10224668, 15294978 and 3 more]; PCNA [PMID 9889000]; PLPP1; PLPP2; PLPP3; PLPP4 [PMID 9973503, 10224668, 15294978, 16497229, 17590538]; PLPPR2; PLPPR3; PLPPR4; PROKR2 [PMID 9889000]; TMEM230 [PMID 9889000].